Possible Homo sapiens genes, matched automatically to the figure's text: RXRA, SMAD9, FGF12, RXRB, RARG, RARB, FGF10, SOX2, FGF9, CDH2, FGF13, PAX6, FGF8, MAPK14, FGF11, SMAD2, BMP4, BMP7, RARA, SMAD6, SMAD7, MAPK12, MAPK10, MAPK3, FGF16, MAPK11, MAPK9, RXRG, FGF14, FGF2, FGF19, SMAD4, SMAD5, FGF6, MAPK13, LHX2, FGF18, MAPK1, SMAD1, SMAD3, FGF21, SIX3, FGF5, HES1, GNAS, FGF4, MAPK8, CDK2, FGF1, FGF3, FGF17, FGF23, GNAL, EYA1, FGF22, FGF7, FOXE3, FGF20

Caption: (A) Gene regulated by Pax6 in the prospective lens ectoderm (PLE) and lens placode. Expression of Hes1, Lhx2, Mab21like2 and Rx in the optic vesicle (OV) is essential for mouse lens placode formation; however, the mechanisms of these genes remain to be elucidated. (B) Three genes, c-Maf, Prox1 and Pitx3, are directly or indirectly regulated by Pax6 during the proliferation of lens progenitor cells. Expression of prox1 is required for the cell cycle exit prior the terminal differentiation. (C) A complex regulatory network proposed to control crystallin gene expression in differentiating lens fibers. Dotted lines show proposed links between the FGF/MAPK pathway to regulate expression of Pax6, c-Maf and αA-crystallin during lens differentiation.
Paper: Genetic and epigenetic mechanisms of gene regulation during lens development. Ales Cvekl, et al. Prog Retin Eye Res. ;26(6):555-597. PMC2136409
Pathway figure: Genetic and epigenetic mechanisms of gene regulation during lens development
